Pathway: GMP biosynthesis
Organism: Pseudomonas fluorescens (strain SBW25)

Class: Purine metabolism

Sub-pathway: GMP from XMP (L-Gln route)
Step 1 of 1: GMP synthase [glutamine-hydrolyzing], gene guaA (PFLU_5043), UniProt C3K1K0, EC 6.3.5.2
  XMP + L-glutamine + ATP + H2O = GMP + L-glutamate + AMP + diphosphate + 2 H(+) [RHEA:11680]
  Evidence for the pathway: by sequence model
